MNXR118663: reaction in the MetaNetX namespace

Reaction: Isoarborinol = (S)-2,3-epoxysqualene
Mass and charge balanced.
EC numbers: 5.4.99

The same reaction in each source database:
- MetaCyc RXN-14392: (3S)-2,3-epoxy-2,3-dihydrosqualene => isoarborinol
- ModelSEED rxn41497: Squalene 2,3-oxide = Isoarborinol
